MNXR165213: reaction in the MetaNetX namespace

Reaction: L-cysteinyl group + a single stranded DNA with ring-opened apurinic/apyrimidinic site = a single stranded DNA-YedK thiazolidine linkage + H2O
Not balanced or not checked.

The same reaction in each source database:
- MetaCyc RXN-21016: an N-terminal L-cysteinyl-[YedK-protein] + a single stranded DNA with ring-opened apurinic/apyrimidinic site => a single stranded DNA-YedK thiazolidine linkage + H2O
